MNXR165246: reaction in the MetaNetX namespace

Reaction: 5'-Phospho-[mRNA] + phosphate = a 5' diphospho-[mRNA] + H2O
Not balanced or not checked.
EC numbers: 3.6.1

The same reaction in each source database:
- MetaCyc RXN0-7283: a 5' diphospho-[mRNA] + H2O => a 5'-phospho-[mRNA] + phosphate + H+
